Crosstalk between tumor-associated macrophages and neighboring cells in hepatocellular carcinoma
Crosstalk between tumor-associated macrophages and neighboring cells in hepatocellular carcinoma. Pil Soo Sung. Clin Mol Hepatol. 2022 Jul;28(3):333-350. PMC9293612, F2

Crosstalk between TAMs and neighboring cells in the TME of HCC. TAMs interact with tumor cells in various ways in HCC. This figure schematically describes the crosstalk between TAMs and neighboring cells in the TME of HCC. One route is the crosstalk between TAMs and tumor cells. Various cytokines, chemokines, and extracellular vesicles are produced by tumor cells. Macrophages are recruited and differentiate into TAMs. TAMs also produce various cytokines that confer a malignant potential to tumor cells. The direct crosstalk between TAMs and HCC tumor cells is mediated by CD47/SIRPα or CD24/siglec-10 pathways. TAMs have a critical crosstalk with CTLs, resulting in the inhibition of anti-tumor activity with the involvement of the PD-1/PD-L1 or TIM-3/galectin-9 pathway. Moreover, PI3Kγ mediates the immunosuppressive activity of TAMs by enhancing arginase-1 activity and the IL-10 secretion of TAMs. L-arginine depletion by an enhanced arginase-1 activity in TAMs also causes the exhaustion of antigen-specific T cells in the TME. Regulatory T cells (Tregs) are also recruited to the TME of HCC by CCL20. CCL20 is produced by TAMs and binds to CCR6 in Tregs. Neutrophils are recruited to the TME by chemokines produced by TAMs. They also recruit TAMs by secreting CCL2 and CCL17. Collectively, TAMs usually have central immunosuppressive roles in the TME of HCC, although the phenotype of these macrophages varies significantly because of the heterogeneity of HCC. TAM, tumor-associated macrophage; HCC, hepatocellular carcinoma; CSF-1, colony-stimulating factor-1; EVs, extracellular vesicles; TNF-α, tumor necrosis factor-alpha; IL, interleukin; TGF-β, transforming growth factor-beta; STAT3, signal transducer and activator of transcription 3; SIRPα, signal regulatory protein alpha; PD-L1, programmed death ligand 1; TIM-3, T cell immunoglobulin and mucin-domain containing-3; PI3Kγ, phosphatidylinositol 3-kinase gamma; TME, tumor microenvironment.

Candidate Homo sapiens genes, from OCR of the figure and alias matching: CXCL12, CCL15, CCL2, CXCR4, CCR2, STAT3, TAM, NDUFA13, SIRPA, CD47, CD24, CCL20, CCR6, CCL17
Candidate Mus musculus genes, from OCR of the figure and alias matching: Csf1, Cxcl12, Ccl2, Cxcr4, Ccr2, Stat3, Sirpa, Cd47, Ccl20, Ccr6, Ccl17
